Pathway: AMP biosynthesis via salvage pathway
Organism: Salmonella paratyphi C (strain RKS4594)

Class: Purine metabolism

Sub-pathway: AMP from ADP
Step 1 of 1: Adenylate kinase, gene adk (SPC_0502), UniProt C0Q812, EC 2.7.4.3
  AMP + ATP = 2 ADP [RHEA:12973]
  Location: Cytoplasm
  Function: Catalyzes the reversible transfer of the terminal phosphate group between ATP and AMP. Plays an important role in cellular energy homeostasis and in adenine nucleotide metabolism.
  Evidence for the pathway: by sequence model

Sub-pathway: AMP from adenine
Step 1 of 1: Adenine phosphoribosyltransferase, gene apt (SPC_0497), UniProt C0Q807, EC 2.4.2.7
  AMP + diphosphate = 5-phospho-alpha-D-ribose 1-diphosphate + adenine [RHEA:16609]
  Location: Cytoplasm
  Evidence for the pathway: by sequence model
